Data on one enzyme class from the literature (BRENDA)

Natural substrates and products:
- 2-dehydro-3-deoxy-D-glucose + NAD+ + H2O -> 2-dehydro-3-deoxy-D-gluconate + NADH + H+ (product: levels in diabetic patients are significantly higher compared with healthy subjects in both erythrocytes and plasma); Homo sapiens [Fujii 1995]
- 3-deoxygluconosone + NAD+ + H2O -> 3-deoxygluconic acid + NADH + H+; Homo sapiens [Oimomi 1989]
- methylglyoxal + NAD+ + H2O -> pyruvate + NADH + H+; Homo sapiens, Rattus norvegicus [Oimomi 1989, Bender 1994]
- methylglyoxal + NAD+ + H2O -> pyruvate + NADH + H+ (i.e. pyruvaldehyde); Pseudomonas putida, Rattus norvegicus, Capra hircus, Ovis aries, Bacillus subtilis [Rhee 1987, Saez 1985, Ray 1982, Dunkerton 1976, Dunkerton 1975, Willetts 1970, Monder 1967]
- methylglyoxal + NAD+ + H2O -> pyruvate + NADH + H+ (ir); Ovis aries [Monder 1967]

Substrates and products:
- the presence of L-2-aminopropan-1-ol is necessary to activate the enzyme; Ovis aries [Dunkerton 1976, Dunkerton 1975]
- the presence of amines like Tris, 2-amino-2-methylpropan-1,3-diol, 2-amino-2-methylpropan-1-ol, 2-aminopropane-1,3-diol, 2-aminopropane or 2-aminobutan-1-ol is necessary to activate the enzyme; Ovis aries [Dunkerton 1975]
- 2-oxoaldehydes + NAD+ + H2O -> 2-oxo acids + NADH; Homo sapiens, Pseudomonas putida, Rattus norvegicus, Capra hircus, Bacillus subtilis [Oimomi 1989, Rhee 1987, Saez 1985, Ray 1982, Willetts 1970, Fujii 1995, Bender 1994]
- 2-oxoaldehydes + NAD+ + H2O -> 2-oxo acids + NADH (enzyme from sheep or rat liver also active with NADP+, see also EC 1.2.1.49); Ovis aries [Dunkerton 1976, Dunkerton 1975, Monder 1967]
- aldehydes + NAD+ + H2O -> carboxylic acids + NADH; Homo sapiens, Pseudomonas putida, Rattus norvegicus [Oimomi 1989, Rhee 1987, Saez 1985]

Cofactors:
- 3-acetyl-pyridine adenine dinucleotide and thionicotinamide adenine dinucleotide are also effective oxidants; Ovis aries [Monder 1967]
- NAD+; Homo sapiens, Pseudomonas putida, Rattus norvegicus, Capra hircus, Ovis aries, Bacillus subtilis [Oimomi 1989, Rhee 1987, Saez 1985, Ray 1982, Dunkerton 1976, Dunkerton 1975, Willetts 1970, Monder 1967, Fujii 1995]
- NADP+ (Mgd1 and Mgd2 enzymes use also NADP+ as cofactor, see also EC 1.2.1.49); Rattus norvegicus [Bender 1994]
- NADP+ (can not substitute for NAD); Pseudomonas putida [Rhee 1987]
- NADP+ (enzyme from sheep or rat liver, see also EC 1.2.1.49); Ovis aries [Dunkerton 1976, Dunkerton 1975, Monder 1967]

Metals and ions:
- Ca2+ (activation, 66 mM); Bacillus subtilis [Willetts 1970]
- Mg2+ (35% activation at 2.5 mM and 50% activation at 5.0 mM MgCl2); Pseudomonas putida [Rhee 1987]
- Mg2+ (activation less effective than with Ca2+); Bacillus subtilis [Willetts 1970]

Activators (+):
- 2-amino-2-methylpropan-1,3-diol (activation of aldehyde oxidation); Ovis aries [Dunkerton 1975]
- 2-amino-2-methylpropan-1-ol (activation of aldehyde oxidation); Ovis aries [Dunkerton 1975]
- 2-Aminobutan-1-ol (activation of aldehyde oxidation); Ovis aries [Dunkerton 1975]
- 2-aminopropane (activation of aldehyde oxidation); Ovis aries [Dunkerton 1975]
- 2-aminopropane-1,3-diol (activation of aldehyde oxidation); Ovis aries [Dunkerton 1975]
- dihydroxyacetone phosphate (stimulation); Capra hircus [Ray 1982]
- dithiothreitol (activation); Pseudomonas putida [Rhee 1987]
- fructose 1,6-bisphosphate (100% stimulation, 0.03 mM, extent of stimulation is pH-dependent); Capra hircus [Ray 1982]
- fructose 1,6-bisphosphate (slightly activation); Pseudomonas putida [Rhee 1987]
- glutathione (activation); Pseudomonas putida [Rhee 1987]
- Glycerate 3-phosphate (slightly activation); Pseudomonas putida [Rhee 1987]
- L-2-Aminopropan-1-ol (activation of aldehyde oxidation); Ovis aries [Dunkerton 1976, Dunkerton 1975]
- L-cysteine (activation); Pseudomonas putida [Rhee 1987]
- phosphate (activation); Ovis aries [Dunkerton 1976, Dunkerton 1975]
- Tris (activation of aldehyde oxidation); Ovis aries [Dunkerton 1975]

Inhibitors (-):
- 3',5'-cyclic AMP (weak inhibition); Ovis aries [Dunkerton 1975]
- ADP (strong inhibitor, 1 mM); Capra hircus [Ray 1982]
- ADP (weak inhibition); Ovis aries [Dunkerton 1975]
- AMP (weak inhibition); Ovis aries [Dunkerton 1975]
- ATP (strong inhibitor, 0.6 mM); Capra hircus [Ray 1982]
- barbiturates; Ovis aries [Monder 1967]
- barbiturates (at large concentrations, 6-46 mM); Ovis aries [Dunkerton 1975]
- Co2+ (30-40% inhibition at 1.0 mM); Pseudomonas putida [Rhee 1987]
- Cu2+ (30-40% inhibition at 1.0 mM); Pseudomonas putida [Rhee 1987]
- cyanide; Ovis aries [Monder 1967]
- diethanolamine (causes 40% inhibition of the enzyme activated by L-2-aminopropan-1-ol at a concentration of 50 mM); Ovis aries [Dunkerton 1975]
- EDTA (60% inhibition at 5 mM, 87% inhibition at 10 mM); Bacillus subtilis [Willetts 1970]
- glyceraldehyde 3-phosphate (strong inhibitor); Capra hircus [Ray 1982]
- glycine buffer (complete blockage of the reaction); Ovis aries [Monder 1967]
- GTP (strong inhibitor, 1 mM); Capra hircus [Ray 1982]
- Hg2+ (almost complete inhibition at 1 mM HgCl2); Pseudomonas putida [Rhee 1987]
- hydrazine (1-3 mM); Ovis aries [Monder 1967]
- hydroxylamine (1-3 mM); Ovis aries [Monder 1967]
- Mn2+ (30-40% inhibition at 1.0 mM); Pseudomonas putida [Rhee 1987]
- N-ethylmaleimide (1 mM); Pseudomonas putida [Rhee 1987]
- N-ethylmaleimide (3 mM); Ovis aries [Monder 1967]
- N-tris(hydroxymethyl)methylglycine; Ovis aries [Monder 1967]
- NADP+ (50% inhibition at 2.0 mM and 80% at 5.0 mM); Pseudomonas putida [Rhee 1987]
- NADP+ (strong competitive inhibitor, 0.001 mM); Capra hircus [Ray 1982]
- Ni2+ (30-40% inhibition at 1.0 mM); Pseudomonas putida [Rhee 1987]
- Nitro-alcohols (analogues of the activating amines, at large concentrations, 66-83 mM); Ovis aries [Dunkerton 1975]
- oxalate (60% inhibition at 5 mM, 96% inhibition at 10 mM); Bacillus subtilis [Willetts 1970]
- p-chloromercuribenzoate; Homo sapiens, Ovis aries [Oimomi 1989, Monder 1967]
- p-chloromercuribenzoate (0.1 mM); Pseudomonas putida [Rhee 1987]
- p-hydroxymercuribenzoate (1-3 mM); Ovis aries [Monder 1967]
- phosphate (inhibits the enzyme prepared from the acetone-dried liver extract, 10-20 mM); Ovis aries [Dunkerton 1975]
- Semicarbazide (1-3 mM); Ovis aries [Monder 1967]
- Sodium bisulfite (1 mM); Ovis aries [Monder 1967]
- Tris(hydroxymethyl)nitromethane (50% inhibition at a concentration of 139 mM); Ovis aries [Dunkerton 1975]

KM:
- 0.1 mM for NAD+; Pseudomonas putida [Rhee 1987]
- 0.11 mM for NAD+; Ovis aries [Dunkerton 1976]
- 0.11 mM for NAD+ (assay mixture containing 40 mM L-2-aminopropan-1-ol, 5 mM methylglyoxal and 10 mM potassium phosphate); Ovis aries [Dunkerton 1975]
- 0.24 mM for methylglyoxal; Homo sapiens [Oimomi 1989]
- 0.32 mM for NAD+ (assay mixture containing 40 mM L-2-aminopropan-1-ol, 5 mM methylglyoxal, no potassium phosphate); Ovis aries [Dunkerton 1975]
- 0.4 mM for methylglyoxal; Bacillus subtilis [Willetts 1970]
- 0.47 mM for 3-deoxygluconosone; Homo sapiens [Oimomi 1989]
- 0.5 mM for NAD+; Bacillus subtilis [Willetts 1970]
- 1 mM for methylglyoxal; Pseudomonas putida [Rhee 1987]
- 16.6 mM for 2-aminopropane (amine as activator in aldehyde oxidation); Ovis aries [Dunkerton 1975]
- 2.08 mM for methylglyoxal; Ovis aries [Dunkerton 1976]
- 2.08 mM for methylglyoxal (amine as activator in aldehyde oxidation, same value for methylglyoxal as substrate, assay mixture containing 10 mM potassium phosphate); Ovis aries [Dunkerton 1975]
- 2.08 mM for methylglyoxal (assay mixture containing 40 mM L-2-aminopropan-1-ol and 10 mM potassium phosphate); Ovis aries [Dunkerton 1975]
- 2.08 mM for methylglyoxal (in the presence of L-2-aminopropan-1-ol (Km 5.0 mM) and 10 mM phosphate, at pH 9.3 and 25°C); Ovis aries [Dunkerton 1975]
- 2.08 mM for methylglyoxal (in the presence of L-2-aminopropan-1-ol (Km 5.0 mM), at pH 9.3 and 25°C); Ovis aries [Dunkerton 1976]
- 2.6 mM for methylglyoxal (amine as activator in aldehyde oxidation); Ovis aries [Dunkerton 1975]
- 2.6 mM for methylglyoxal (assay mixture containing 40 mM 2-amino-2-methylpropan-1-ol and 10 mM potassium phosphate); Ovis aries [Dunkerton 1975]
- 2.6 mM for methylglyoxal (in the presence of 2-amino-2-methylpropan-1-ol (Km 15 mM), at pH 9.3 and 25°C); Ovis aries [Dunkerton 1975]
- 3.8 mM for methylglyoxal (amine as activator in aldehyde oxidation); Ovis aries [Dunkerton 1975]
- 3.8 mM for methylglyoxal (assay mixture containing 40 mM 2-aminobutan-1-ol and 10 mM potassium phosphate); Ovis aries [Dunkerton 1975]
- 3.8 mM for methylglyoxal (in the presence of 2-aminobutan-1-ol (Km 20 mM), at pH 9.3 and 25°C); Ovis aries [Dunkerton 1975]
- 4 mM for methylglyoxal (amine as activator in aldehyde oxidation); Ovis aries [Dunkerton 1975]
- 4 mM for methylglyoxal (assay mixture containing 40 mM Tris and 10 mM potassium phosphate); Ovis aries [Dunkerton 1975]
- 4 mM for methylglyoxal (in the presence of Tris (Km 2.4 mM), at pH 9.3 and 25°C); Ovis aries [Dunkerton 1975]
- 5 mM for methylglyoxal (amine as activator in aldehyde oxidation); Ovis aries [Dunkerton 1975]
- 5 mM for methylglyoxal (in the presence of 2-amino-2-methylpropan-1,3-diol (Km 4.3 mM), at pH 9.3 and 25°C); Ovis aries [Dunkerton 1975]
- 5.5 mM for methylglyoxal (amine as activator in aldehyde oxidation); Ovis aries [Dunkerton 1975]
- 5.5 mM for methylglyoxal (assay mixture containing 40 mM 2-aminopropane-1,3-diol and 10 mM potassium phosphate); Ovis aries [Dunkerton 1975]
- 5.5 mM for methylglyoxal (in the presence of 2-aminopropane-1,3-diol (Km 7.7 mM), at pH 9.3 and 25°C); Ovis aries [Dunkerton 1975]
- 7.14 mM for methylglyoxal (amine as activator in aldehyde oxidation, assay mixture containing 5 mM methylglyoxal, no potassium phosphate); Ovis aries [Dunkerton 1975]
- 7.14 mM for methylglyoxal (assay mixture containing 40 mM L-2-aminopropan-1-ol, no potassium phosphate); Ovis aries [Dunkerton 1975]
- 7.14 mM for methylglyoxal (in the presence of L-2-aminopropan-1-ol (Km 36 mM), without phosphate, at pH 9.3 and 25°C); Ovis aries [Dunkerton 1975]

Specific activity:
- 0.109 µmol/min/mg (after growth on succinate); Bacillus subtilis [Willetts 1970]
- 0.1334 µmol/min/mg; Ovis aries [Dunkerton 1975]
- 0.14 µmol/min/mg (after growth on threonine); Bacillus subtilis [Willetts 1970]
- 0.571 µmol/min/mg; Ovis aries [Monder 1967]
- 1.2 µmol/min/mg (in crude cell-free extract after growth on threonine); Bacillus subtilis [Willetts 1970]
- 26 µmol/min/mg; Pseudomonas putida [Rhee 1987]
- 4.65 µmol/min/mg; Homo sapiens [Oimomi 1989]

Source tissue:
- adrenal gland; Ovis aries [Monder 1967]
- erythrocyte; Homo sapiens [Fujii 1995]
- hepatocyte; Rattus norvegicus [Saez 1985]
- kidney; Ovis aries, Rattus norvegicus [Monder 1967, Bender 1994]
- liver; Homo sapiens, Ovis aries, Rattus norvegicus [Oimomi 1989, Dunkerton 1976, Dunkerton 1975, Monder 1967, Bender 1994]
- lung; Ovis aries [Monder 1967]
- plasma; Homo sapiens [Fujii 1995]

Subunits:
- monomer (1 * 42000, SDS-PAGE); Pseudomonas putida [Rhee 1987]
- monomer (1 * 43000, SDS-PAGE); Homo sapiens [Oimomi 1989]
- tetramer (4 * ?, codominant expression is observed in heterozygotes providing evidence for this enzyme structure); Rattus norvegicus [Bender 1994]

Molecular weight:
- 42000 Da (1 * 42000, SDS-PAGE); Pseudomonas putida [Rhee 1987]
- 43000 Da (SDS-PAGE); Homo sapiens [Oimomi 1989]
- 43000 Da (gel filtration); Pseudomonas putida [Rhee 1987]
- 500000 Da (gel filtration); Bacillus subtilis [Willetts 1970]

pH optimum:
- 8; Pseudomonas putida [Rhee 1987]
- 9.3; Ovis aries [Dunkerton 1975]
- 9.8; Bacillus subtilis [Willetts 1970]

pH range:
- 10.5 (activity increases up to, carbonate buffer); Ovis aries [Monder 1967]
- 6.5 (not active below); Ovis aries [Monder 1967]
- 7.8 (not active below); Ovis aries [Dunkerton 1975]
- 9.4 (activity increases up to, Tris buffer); Ovis aries [Monder 1967]

Storage:
- 4°C or -20°C, 10 mM potassium phosphate buffer, pH 8.0, 3 weeks; Pseudomonas putida [Rhee 1987]
- 4°C, pH 7.4, 50 mM NaCl, 5 mM 2-amino-2-methylpropan-1,3-diol, 20 days; Ovis aries [Dunkerton 1975]

Cloning:
- detection of two Mgd loci, which show a restrictive tissue expression, Mgd1 and Mgd2 are preferentially expressed in liver and kidney; Rattus norvegicus [Bender 1994]

Purification:
- using acetone powder extract, ammonium sulfate fractionation, alumina C-gamma gel and column chromatography on Sephadex G-200; Ovis aries [Monder 1967]
- using acetone powder preparation, ammonium sulfate, column chromatography on DEAE-cellulose, affinity column packed with TSK-Gel AF-Red Toyopearl 650 ML and fast protein liquid chromatography; Homo sapiens [Oimomi 1989]
- using ammonium sulfate fractionation and column chromatography on DEAE-cellulose, phosphocellulose, hydroxyapatite and Sephadex G-200; Ovis aries [Dunkerton 1976]
- using ammonium sulfate fractionation, column chromatography on DEAE-cellulose, Phosphocellulose, Sephadex G-200, Hydroxylapatite, and a second DEAE-cellulose step; Ovis aries [Dunkerton 1975]
- using column chromatography on DEAE-cellulose, Butyl-Toyopearl 650M, Sephadex G-150, hydroxylapatite, Blue-dextran and Sepharose CL-6B; Pseudomonas putida [Rhee 1987]

Enzyme: EC 1.2.1.23: 2-oxoaldehyde dehydrogenase (NAD+).
Synonyms: 2-ketoaldehyde dehydrogenase, alpha-ketoaldehyde dehydrogenase, methylglyoxal dehydrogenase, NAD-dependent alpha-ketoaldehyde dehydrogenase, NAD-linked alpha-ketoaldehyde dehydrogenase
MetaCyc pathways: methylglyoxal degradation II; methylglyoxal degradation VI; methylglyoxal degradation VII; mitochondrial NADPH production (yeast)
KEGG pathways: Pyruvate metabolism
Protein:
- Homo sapiens, Pseudomonas putida, Rattus norvegicus, Capra hircus, Ovis aries, Bacillus subtilis [Oimomi 1989, Rhee 1987, Saez 1985, Ray 1982, Dunkerton 1976, Dunkerton 1975, Willetts 1970, Monder 1967, Fujii 1995]
- inbred strains, recombinant inbred strains; Rattus norvegicus [Bender 1994]

References:
[Oimomi 1989] Oimomi, M.; Hata, F.; Nakamichi, T.; Baba, S.; Kato, H. Purification of alpha-ketoaldehyde dehydrogenase from the human liver and its possible significance in the control of glycation (1989), Experientia, 45, 463-466.
[Rhee 1987] Rhee, H.; Watanabe, K.; Murata, K.; Kimura, A. Metabolism of 2-ketoaldehydes in bacteria: oxidative conversion of methylglyoxal to pyruvate by an enzyme from Pseudomonas putida (1987), Agric. Biol. Chem., 51, 1059-1066.
[Saez 1985] Saez, G.T.; Blay, P.; Vina, J.R.; Vina, J. Glucose formation from methylglyoxal in rat hepatocytes (1985), Biochem. Soc. Trans., 13, 945-946.
[Ray 1982] Ray, M.; Ray, S. On the interaction of nucleotides and glycolytic intermediates with NAD-linked alpha-ketoaldehyde dehydrogenase (1982), J. Biol. Chem., 257, 10571-10574.
[Dunkerton 1976] Dunkerton, J.; James, S.P. Some observations on the NADP+-linked oxidation of methylglyoxal catalysed by 2-Oxoaldehyde dehydrogenase (1976), Biochem. J., 153, 503-504.
[Dunkerton 1975] Dunkerton, J.; James, S.P. Purification of 2-oxoaldehyde dehydrogenase and its dependence on unusual amines (1975), Biochem. J., 149, 609-617.
[Willetts 1970] Willetts, A.J.; Turner, J.M. Threonine metabolism in a strain of Bacillus subtilis: enzymes acting on methylglyoxal (1970), Biochim. Biophys. Acta, 222, 668-670.
[Monder 1967] Monder, C. alpha-Keto aldehyde dehydrogenase, an enzyme that catalyzes the enzymic oxidation of methylglyoxal to pyruvate (1967), J. Biol. Chem., 242, 4603-4609.
[Fujii 1995] Fujii, E.; Iwase, H.; Ishii-Karakasa, I.; Yajima, Y.; Hotta, K. The presence of 2-keto-3-deoxygluconic acid and oxoaldehyde dehydrogenase activity in human erythrocytes (1995), Biochem. Biophys. Res. Commun., 210, 852-857.
[Bender 1994] Bender, K.; Seibert, R.T.; Wienker, T.F.; Kren, V.; Pravenec, M.; Bissbort, S. Biochemical genetics of methylglyoxal dehydrogenases in the laboratory rat (Rattus norvegicus) (1994), Biochem. Genet., 32, 147-154.